Working model for NIK1 roles in FLS2 signalling pathway and flg22-induced translational control of NIK1 signalling
The receptor-like kinase NIK1 targets FLS2/BAK1 immune complex and inversely modulates antiviral and antibacterial immunity. Bo Li, et al. Nat Commun. 2019;10:4996. PMC6825196, F7

Working model for NIK1 roles in FLS2 signalling pathway and flg22-induced translational control of NIK1 signalling. (I) At the resting stage, NIK1 associates with FLS2 or BAK1 to prevent autoimmunity without pathogens invasion. (II) Upon bacterial infection, flg22 is perceived by the immune receptor FLS2, which induces the heterodimerization with BAK1, also including RLCK BIK1 and its homologues. Phosphorylation events initiates the immune signalling, and BIK1 is released from the membrane to activate downstream signal. (III) During signalling transduction, BAK1 may phosphorylate NIK1 on Thr474 residues. Phosphorylated NIK1 leads to activation of an antiviral signal through RPL10 phosphorylation and suppression of translational machinery-related gene expression. (IV) At signalling attenuation stage, phosphorylated NIK1 exhibits higher affinity to FLS2 and BAK1, and these interactions may lead to receptor complex instability or disassembly, followed by FLS2 ubiquitination and degradation

Text mining of the figure suggests these Homo sapiens genes: BAK1
